A compound

Properties:
Formula: C20H30O4
Exact mass: 334.2144
Mol weight: 334.45

Reactions:
Prostaglandin E2 <=> this compound + H2O (R02583)
this compound <=> Prostaglandin C2 (R05056)

Pathways:
Arachidonic acid metabolism (map00590)
Metabolic pathways (map01100)
Serotonergic synapse (map04726)

Classification:
Compounds with biological roles > Lipids > Eicosanoids > Prostaglandins
Lipids > FA  Fatty acyls > FA03 Eicosanoids > FA0301 Prostaglandins

The compound described above: Prostaglandin A2
KEGG compound C05953
Also called: PGA2; Medullin

Cross-references:
PubChem: 8237
LIPIDMAPS: LMFA03010035
PDB-CCD: 8SU[PDBj]
NIKKAJI: J15.713I
